Caption: Molecular and cellular effects of oxygen-ozone mixture mediated by redox signalling pathways. Schematic representation of the molecular mechanisms and cell-specific effects induced by medical ozone exposure. Ozone-generated reactive oxygen species (ROS) activate the Nrf2/Keap1 signalling pathway, promoting Nrf2 nuclear translocation and binding to antioxidant response elements (ARE), which leads to the transcription of cytoprotective and antioxidant genes. Concurrently, Nrf2 activation counteracts NF-κB signalling by preventing IκBα degradation, thereby reducing the expression of pro-inflammatory genes. These molecular events result in pleiotropic effects across different cell types, including enhanced glutathione recycling and oxygen release in erythrocytes; increased NO synthesis in endothelial cells; platelet activation and aggregation; immune modulation; stimulation of bone formation and collagen II production in skeletal cells; reduced muscle fatigue in skeletal muscle cells; increased activation, migration, proliferation, and extracellular matrix (ECM) deposition in fibroblasts; enhanced migration, proliferation, and differentiation in keratinocytes; and reduced parthanatos and apoptosis in neuronal cells. Created with BioRender.com
Paper: Impact of oxygen–ozone mixture on cellular functions: a biochemical perspective across cell types. Ayesha Khalid, et al. Mol Med. 2026;32(NA). PMC13214387, F1
Pathway figure: Molecular and cellular effects of oxygen-ozone mixture mediated by redox signalling pathways
